superpathway of polyamine biosynthesis I

Organism: Escherichia coli K-12 MG1655
Source: EcoCyc 27.1

Identifier: POLYAMSYN-PWY
Synonyms: spermidine biosynthesis; putrescine biosynthesis; polyamine biosynthesis I; aminopropylcadaverine biosynthesis
Pathway class: Amines and Polyamines Biosynthesis
Part of: superpathway of arginine and polyamine biosynthesis
Sub-pathways: cadaverine biosynthesis; aminopropylcadaverine biosynthesis; spermidine biosynthesis I; putrescine biosynthesis III; putrescine biosynthesis I
Linked pathways: S-adenosyl-L-methionine -> S-adenosyl-L-methionine biosynthesis; L-lysine -> L-lysine biosynthesis I; L-arginine -> L-arginine biosynthesis I (via L-ornithine); L-ornithine -> L-ornithine biosynthesis I
Evidence: experimental
References: PMID 4550506, 3514574, 14982633

Summary:
E. coli makes four polyamines, putrescine, spermidine, cadaverine, and aminopropylcadaverine, the syntheses of which are shown here. These positively charged di-cations are essential for normal growth, probably for a number of reasons including, neutralizing charges on nucleic acids, stabilizing membranes, stimulating certain enzymes and balancing intracellular osmotic versus ionic strength. There is some evidence that cadaverine, the decarboxylation product of lysine, and aminopropylcadaverine can substitute for putrescine and spermidine. In the absence of exogenous arginine, the principal flow to putrescine and hence spermidine is via ornithine decarboxylase. In the presence of exogenous arginine, however, when ornithine biosynthesis is halted by repression and feed-back inhibition, biosynthesis of putrescine occurs in two steps from arginine 1) by arginine decarboxylase (which is located in the periplasm so that the arginine that flows into polyamines never mixes with the intracellular pool of that amino acid) and then 2) by agmatinase which produces urea along with putrescine--the only urea-producing reaction in E. coli.

 Review: Charlier, D. and N. Glansdorff (2004) "Biosynthesis of Arginine and Polyamines." EcoSal 3.6.1.10

Steps:
[putrescine biosynthesis III]
1. H+ + L-ornithine => CO2 + putrescine (EC 4.1.1.17; ORNDECARBOX-RXN)
   enzyme: ornithine decarboxylase, encoded by speC (b2965); cofactors: pyridoxal 5'-phosphate; activated by GTP, anti-antizyme; inhibited by antizyme (noncompetitive), ppGpp, L-threonine 3-O-phosphate (noncompetitive), monofluoromethylornithine, monofluoromethylputrescine, 3-phospho-L-serine (noncompetitive), spermidine (competitive), O-phospho-L-tyrosine (noncompetitive), putrescine (competitive); Km L-ornithine 5600 µM; evidence: experimental, PMID 368795, 15587
   enzyme: ornithine decarboxylase, encoded by speF (b0693); cofactors: pyridoxal 5'-phosphate; activated by GDP, pppGpp, GTP, ppGpp; inhibited by spermidine, putrescine; Km L-ornithine 3600 µM; evidence: experimental, PMID 240388, 1939141, 21957966, 15587. Note: The enzyme was purified from E. coli UW44 [PMID 240388, 15587].
[putrescine biosynthesis I]
2. H+ + L-arginine => CO2 + agmatine (EC 4.1.1.19; ARGDECARBOX-RXN; location: periplasmic space (sensu Gram-negative Bacteria), cytosol)
   enzyme: arginine decarboxylase, degradative, encoded by adiA (b4117); cofactors: pyridoxal 5'-phosphate; inhibited by L-ornithine (competitive), spermidine (competitive), a ureido compound (competitive), L-lysine (competitive), a guanido compound (competitive); Km L-canavanine 1200 µM, L-arginine 650 µM; evidence: experimental, PMID 4870599. Note: In [PMID 4870599], the enzyme was purified from E. coli B.  2-norpyridoxal-P, omega-methylpyridoxal-P, and 6-methylpyridoxal-P can partially substitute for PLP [PMID 4870599].
   enzyme: arginine decarboxylase, encoded by speA (b2938); cofactors: pyridoxal 5'-phosphate, Mg2+; inhibited by 30S ribosomal subunit protein S20, 50S ribosomal subunit protein L34, α -allenylagmatine, α-monofluoromethylagmatine, α-monofluoromethylarginine, spermidine, α-difluoromethylarginine, putrescine (competitive), α -ethynylagmatine, (E)-α-monofluoromethyldehydroarginine; Km L-arginine 30 µM; evidence: experimental, PMID 4571773, 5330264, 8088419, 7539334, 19603287, 32155745. Note: The enzyme described in [PMID 4571773] was purified from an E. coli strain called UW 44. The enzyme described in [PMID 3297044] was purified from E. coli W.  Putrescine is a competitive inhibitor with respect to both Mg2+ and arginine [PMID 4571773].
3. H2O + agmatine => urea + putrescine (EC 3.5.3.11; AGMATIN-RXN)
   enzyme: agmatinase, encoded by speB (b2937); cofactors: Mn2+; inhibited by Co2+, guanidinium (competitive), Ni2+, L-ornithine (noncompetitive), EGTA, putrescine (competitive), L-arginine (competitive), EDTA; Km agmatine 250 µM, agmatine 1500 µM, agmatine 1100 µM, agmatine 1200 µM; kcat agmatine 131 /s, agmatine 120 /s, agmatine 140 /s; evidence: experimental, PMID 3081491, 5330264, 10329468, 10527864, 15369817, 32057730, 33946272. Note: A new continuous ITC assay for agmatinase activity was developed and yields comparable kinetic values to the colorimetric assay (reported below) [PMID 32057730].
[spermidine biosynthesis I]
4. S-adenosyl-L-methionine + H+ => CO2 + S-adenosyl 3-(methylthio)propylamine (EC 4.1.1.50; SAMDECARB-RXN)
   enzyme: S-adenosylmethionine decarboxylase, encoded by speD (b0120); cofactors: a pyruvoyl cofactor, Mg2+; activated by Mn2+, Ca2+, Fe2+, Al3+, Co2+, Fe3+, Li+; inhibited by S-adenosyl 3-(methylthio)propylamine (competitive), ethylglyoxalbis(guanylhydrazone) (competitive), 5'-(aminoiminomethyl)amino-5'-deoxyadenosine, 9-[6(S),9-diamino-5,6,7,8,9-pentadeoxy-β-D-ribo-nonafuranosyl]-9H-purin-6-amine, 9-[6(RS)-8-diamino-5,6,7,8-tetradeoxy-β-D-ribo-octofuranosyl]-9H-purin-6-amine, methylglyoxalbis(guanylhydrazone) (competitive), Zn2+, phenylhydrazine, spermidine, 5'-(dimethylsulfonio)-5'-deoxyadenosine (competitive), 5'-[(3-aminopropyl)-amino]-5'-deoxyadenosine, cyanoborohydride, borohydride, 5'-[(3-aminopropyl)methylamino]-5'-deoxyadenosine, 9-[6(RS)-C-carboxamido-5,6,7-trideoxy-β-D-ribo-octofuranosyl]-9H-purin-6-amine, S-adenosyl 3-(methylthio)propylamine, 5'-(dimethylsulfonio)-5'-deoxyadenosine, ethylglyoxalbis(guanylhydrazone), 5'-amino-5'-deoxyadenosine; Km S-adenosyl-L-methionine 200 µM, S-adenosyl-L-methionine 60 µM; kcat S-adenosyl-L-methionine 3.83333 /s; evidence: experimental, PMID 348695, 6749853, 3091070, 3322380, 3290196, 17567041. Note: The enzyme was activated by cations of varying charge and ionic radius. In addition to those listed here, the divalent ions of the lanthanides terbium, europium and gadolinium were also activators. Na+, K+, Cu2+ and Ni2+ were not activators and Zn2+ was a potent inhibitor [PMID 17567041].  A number of nucleosides related to S-adenosylmethionine were tested as potential aminopropyltransferase inhibitors of both the E. coli and rat prostate adenosylmethionine decarboxylases. Differences were found between the bacterial and mammalian enzymes. The most potent inhibitor was 5'-(dimethylsulfonio)-5'-deoxyadenosine (dimethyl(5'-adenosyl)sulfonium) for both enzymes. 5'-amino-5'-deoxyadenosine showed only 2% inhibition of the E. coli enzyme at 1 mM [PMID 3091070].  The E. coli enzyme was first purified from E. coli W [PMID 4909563, 7009611]; some inhibitor studies were done with enzyme from E. coli B [PMID 6351843].
5. putrescine + S-adenosyl 3-(methylthio)propylamine => H+ + spermidine + S-methyl-5'-thioadenosine (EC 2.5.1.16; SPERMIDINESYN-RXN)
   enzyme: spermidine synthase, encoded by speE (b0121); inhibited by dicyclohexylamine, S-adenosyl-1,8-diamino-3-thiooctane, p-hydroxymercuribenzoate, N-ethylmaleimide, spermidine, S-methyl-5'-thioadenosine; Km S-adenosyl 3-(methylthio)propylamine 85 µM, putrescine 78 µM; evidence: experimental, PMID 3526348, 23001854. Note: Purification of the enzyme was initially reported from E. coli W [PMID 4572733, 6993485].  Spermidine synthase activity was demonstrated after overexpression of plasmid-borne speE in a Δ(speE-speD) mutant [PMID 3526348].  Inhibition of this enzyme by S-adenosyl-1,8-diamino-3-thiooctane and dicyclohexylamine was studied in an Escherichia coli strain designated Merrell Research Center 59 [PMID 6406265].
[aminopropylcadaverine biosynthesis]
6. H+ + L-lysine => CO2 + cadaverine (EC 4.1.1.18; LYSDECARBOX-RXN)
   enzyme: lysine decarboxylase, encoded by ldcC (b0186); cofactors: pyridoxal 5'-phosphate; inhibited by ppGpp, pppGpp, putrescine, spermidine; evidence: experimental, PMID 6767710, 6349639, 9339543, 9226257, 9534244, 21957966
   enzyme: lysine decarboxylase, encoded by cadA (b4131); cofactors: pyridoxal 5'-phosphate; inhibited by ppGpp, 6-aminohexanoate (competitive); Km L-lysine 420 µM, L-lysine 2000 µM; kcat L-lysine 30 /s; evidence: experimental, PMID 17209032, 6767710, 16301313, 21494223, 21278708, 21957966. Note: The enzyme was first studied in E. coli B [PMID 13208257, 13218704, 6353151, 4908533, 4590109, 4204273]. Data reported in [PMID 3887985] was obtained using the E. coli MRE600 strain (which is not a K-12 strain).
7. cadaverine + S-adenosyl 3-(methylthio)propylamine => H+ + aminopropylcadaverine + S-methyl-5'-thioadenosine (EC 2.5.1; RXN0-5217)
   enzyme: aminopropylcadaverine synthase, encoded by speE (b0121); evidence: experimental, PMID 4572733. Note: The enzyme from E. coli W was shown to use cadaverine as a substrate, but at a reduced rate relative to putrescine [PMID 4572733].
   follows step 4

Genes (9): speC, speF, adiA, speA, speB, speD, speE, ldcC, cadA
